Organism: Fusarium austroamericanum

Member: Trichodiene synthase, gene TRI5, UniProt Q8NIH0, EC 4.2.3.6
  (2E,6E)-farnesyl diphosphate = trichodiene + diphosphate [RHEA:12052]

Pathway: trichothecene biosynthesis (sesquiterpene biosynthesis) in Fusarium austroamericanum.
